Histidine Metabolism in Escherichia coli ED1a
Subsystem of iECED1_1282, a genome-scale metabolic model of Escherichia coli ED1a. It holds 10 reactions and 9 genes.

- ATP + Alpha-D-Ribose 5-phosphate <=> AMP + H+ + 5-Phospho-alpha-D-ribose 1-diphosphate in the cytosol. Phosphoribosylpyrophosphate synthetase (EC 2.7.6.1), encoded by prsA.
- ATP + 5-Phospho-alpha-D-ribose 1-diphosphate => Diphosphate + 1-(5-Phosphoribosyl)-ATP in the cytosol. ATP phosphoribosyltransferase (EC 2.4.2.17), encoded by hisG.
- H2O + 1-(5-Phosphoribosyl)-ATP => H+ + Diphosphate + 1-(5-Phosphoribosyl)-AMP in the cytosol. Phosphoribosyl-ATP pyrophosphatase (EC 3.6.1.31), encoded by hisI.
- H2O + 1-(5-Phosphoribosyl)-AMP => 1-(5-Phosphoribosyl)-5-[(5-phosphoribosylamino)methylideneamino]imidazole-4-carboxamide in the cytosol. Phosphoribosyl-AMP cyclohydrolase (EC 3.5.4.19), encoded by hisI.
- 1-(5-Phosphoribosyl)-5-[(5-phosphoribosylamino)methylideneamino]imidazole-4-carboxamide <=> 5-[(5-phospho-1-deoxyribulos-1-ylamino)methylideneamino]-1-(5-phosphoribosyl)imidazole-4-carboxamide in the cytosol. 1-(5-phosphoribosyl)-5-[(5-phosphoribosylamino)methylideneamino)imidazole-4-carboxamide isomerase (EC 5.3.1.16), encoded by hisA.
- L-Glutamine + 5-[(5-phospho-1-deoxyribulos-1-ylamino)methylideneamino]-1-(5-phosphoribosyl)imidazole-4-carboxamide => 5-Amino-1-(5-Phospho-D-ribosyl)imidazole-4-carboxamide + D-erythro-1-(Imidazol-4-yl)glycerol 3-phosphate + L-Glutamate + H+ in the cytosol. Imidazole-glycerol-3-phosphate synthase (EC 4.1.3.-, 2.4.2.-), encoded by hisH and hisF.
- D-erythro-1-(Imidazol-4-yl)glycerol 3-phosphate => H2O + 3-(Imidazol-4-yl)-2-oxopropyl phosphate in the cytosol. Imidazoleglycerol-phosphate dehydratase (EC 4.2.1.19), encoded by hisB.
- L-Glutamate + 3-(Imidazol-4-yl)-2-oxopropyl phosphate => 2-Oxoglutarate + L-Histidinol phosphate in the cytosol. Histidinol-phosphate transaminase (EC 2.6.1.9), encoded by hisC.
- H2O + L-Histidinol phosphate => L-Histidinol + Phosphate in the cytosol. Histidinol-phosphatase (EC 3.1.3.15), encoded by hisB.
- H2O + L-Histidinol + 2 NAD+ => 3 H+ + L-Histidine + 2 NADH in the cytosol. Histidinol dehydrogenase (EC 1.1.1.23), encoded by hisD.